CLEC4F (C-type lectin domain family 4, member F)
Signalling relations curated in SPIKE. Organism: Homo sapiens.

- Interacts with: ATXN1 (IP) [PMID 16713569]